Pathway: lipoteichoic acid biosynthesis
Organism: Streptococcus pyogenes serotype M5 (strain Manfredo)

Class: Cell wall biogenesis

Member: D-alanine--D-alanyl carrier protein ligase, gene dltA (SpyM50792), UniProt A2RE45, EC 6.2.1.54
  holo-[D-alanyl-carrier protein] + D-alanine + ATP = D-alanyl-[D-alanyl-carrier protein] + AMP + diphosphate [RHEA:55132]
  Location: Cytoplasm
  Evidence for the pathway: by sequence model
Member: D-alanyl carrier protein, gene dltC (SpyM50794), UniProt A2RE47
  Location: Cytoplasm
  Function: Carrier protein involved in the D-alanylation of lipoteichoic acid (LTA). The loading of thioester-linked D-alanine onto DltC is catalyzed by D-alanine--D-alanyl carrier protein ligase DltA. The DltC-carried D-alanyl group is further transferred to cell membrane phosphatidylglycerol (PG) by forming an ester bond, probably catalyzed by DltD. D-alanylation of LTA plays an important role in modulating the properties of the cell wall in Gram-positive bacteria, influencing the net charge of the cell wall.
  Evidence for the pathway: by sequence model
